7,8-dihydroneopterin triphosphate biosynthesis in Caldicellulosiruptor saccharolyticus (strain ATCC 43494 / DSM 8903 / Tp8T 6331)

Class: Cofactor biosynthesis

Sub-pathway: 7,8-dihydroneopterin triphosphate from GTP
Step 1 of 1: GTP cyclohydrolase FolE2, gene folE2 (Csac_0211), UniProt A4XG24, EC 3.5.4.16
  GTP + H2O = 7,8-dihydroneopterin 3'-triphosphate + formate + H(+) [RHEA:17473]
  Evidence for the pathway: by sequence model
